UBP6 (SGD:S000001906)
GO-CAM causal activity model. Organism: Saccharomyces cerevisiae S288C.

Annotated activities:
- UBP6 has cysteine-type deubiquitinase activity [mutant phenotype: PMID 12408819]
- UBP6 acts in mitochondria-associated ubiquitin-dependent protein catabolic process (input MDM34) [mutant phenotype: PMID 21070972]
- UBP6 acts in negative regulation of proteasomal protein catabolic process [mutant phenotype: PMID 17018280]
- UBP6 acts in protein deubiquitination [mutant phenotype: PMID 12408819]
- UBP6 acts in mitochondria-associated ubiquitin-dependent protein catabolic process (input MSP1) [mutant phenotype: PMID 21070972]
- UBP6 acts in mitochondria-associated ubiquitin-dependent protein catabolic process (input TOM70) [mutant phenotype: PMID 21070972]
Other statements:
- UBP6 (part of proteasome complex) [direct assay: PMID 12408819]
- UBP6 (part of proteasome regulatory particle) [direct assay: PMID 11029046]